Reaction: H+ + NADPH + O2 + 2,4-Dichlorophenol <-> H2O + NADP+ + 3,5-Dichlorocatechol (SABIO-RK)
Pathways: Chlorocyclohexane and chlorobenzene degradation; Degradation of aromatic compounds; Microbial metabolism in diverse environments
KEGG Reaction: R03997